Protoporphyrin-IX biosynthesis in Rickettsia felis (strain ATCC VR-1525 / URRWXCal2) (Rickettsia azadi)

Class: Porphyrin-containing compound metabolism

Sub-pathway: 5-aminolevulinate from glycine
Step 1 of 1: 5-aminolevulinate synthase, gene hemA (RF_1334), UniProt Q4UJV4, EC 2.3.1.37
  succinyl-CoA + glycine + H(+) = 5-aminolevulinate + CO2 + CoA [RHEA:12921]
  Cofactors: pyridoxal 5'-phosphate

Sub-pathway: coproporphyrinogen-III from 5-aminolevulinate
Step 2 of 4: Porphobilinogen deaminase, gene hemC (RF_0817), UniProt Q4ULA5, EC 2.5.1.61
  4 porphobilinogen + H2O = hydroxymethylbilane + 4 NH4(+) [RHEA:13185]
  Cofactors: dipyrromethane
  Function: Tetrapolymerization of the monopyrrole PBG into the hydroxymethylbilane pre-uroporphyrinogen in several discrete steps.
  Evidence for the pathway: by sequence model
Step 4 of 4: Uroporphyrinogen decarboxylase, gene hemE (RF_1400), UniProt Q4UJN8, EC 4.1.1.37
  uroporphyrinogen III + 4 H(+) = coproporphyrinogen III + 4 CO2 [RHEA:19865]
  Location: Cytoplasm
  Function: Catalyzes the decarboxylation of four acetate groups of uroporphyrinogen-III to yield coproporphyrinogen-III.
  Evidence for the pathway: by sequence model

Sub-pathway: protoporphyrinogen-IX from coproporphyrinogen-III (O2 route)
Step 1 of 1: Oxygen-dependent coproporphyrinogen-III oxidase, gene hemF (RF_1396), UniProt Q4UJP2, EC 1.3.3.3
  coproporphyrinogen III + O2 + 2 H(+) = protoporphyrinogen IX + 2 CO2 + 2 H2O [RHEA:18257]
  Cofactors: a divalent metal cation
  Location: Cytoplasm
  Evidence for the pathway: by sequence model
